MNXR154190: Aminocyclopropanecarboxylate oxidase

Reaction: Ethylene + L-dehydroascorbic acid + CO2 + hydrogen cyanide + 2 H2O = 1-aminocyclopropane-1-carboxylate + L-ascorbate + O2
Not balanced or not checked.
Compounds:
- Ethylene (MNXM1092963; biggM:ethe)
- L-dehydroascorbic acid (MNXM1108062; chebi:27956), C6H6O6, charge 0, SMILES O=C1O[C@H]([C@@H](O)CO)C(=O)C1=O
- CO2 (MNXM13; chebi:16526), CO2, charge 0, SMILES O=C=O
- hydrogen cyanide (MNXM727657; chebi:18407), CHN, charge 0, SMILES [H]C#N
- H2O (WATER; mnx:WATER), H2O, charge 0, SMILES [H]O[H]
- 1-aminocyclopropane-1-carboxylate (MNXM1128; chebi:58360), C4H7NO2, charge 0, SMILES [NH3+]C1(C(=O)[O-])CC1
- L-ascorbate (MNXM727871; chebi:38290), C6H7O6, charge -1, SMILES O=C1O[C@H]([C@@H](O)CO)C([O-])=C1O
- O2 (MNXM735438; chebi:15379), O2, charge 0, SMILES O=O

The same reaction in each source database:
- BiGG ACCOX_c (Aminocyclopropanecarboxylate oxidase): CO2 CO2 + Hydrogen cyanide + 2 H2O H2O + Dehydroascorbate + Ethylene = O2 O2 + L-Ascorbate + 1-Aminocyclopropane-1-carboxylate
